N-glycan metabolism in Homo sapiens (Human)

Class: Glycan metabolism

Member: Neutral alpha-glucosidase AB, gene GANAB, UniProt Q14697, EC 3.2.1.207
  N(4)-(alpha-D-Glc-(1->3)-alpha-D-Man-(1->2)-alpha-D-Man-(1->2)-alpha-D-Man-(1->3)-[alpha-D-Man-(1->2)-alpha-D-Man-(1->3)-[alpha-D-Man-(1->2)-alpha-D-Man-(1->6)]-alpha-D-Man-(1->6)]-beta-D-Man-(1->4)-beta-D-GlcNAc-(1->4)-beta-D-GlcNAc)-L-asparaginyl-[protein] + H2O = N(4)-(alpha-D-Man-(1->2)-alpha-D-Man-(1->2)-alpha-D-Man-(1->3)-[alpha-D-Man-(1->2)-alpha-D-Man-(1->3)-[alpha-D-Man-(1->2)-alpha-D-Man-(1->6)]-alpha-D-Man-(1->6)]-beta-D-Man-(1->4)-beta-D-GlcNAc-(1->4)-beta-D-GlcNAc)-L-asparaginyl-[protein] (N-glucan mannose isomer 9A1,2,3B1,2,3) + beta-D-glucose [RHEA:56000] PMID:10929008
  N(4)-(alpha-D-Glc-(1->3)-alpha-D-Glc-(1->3)-alpha-D-Man-(1->2)-alpha-D-Man-(1->2)-alpha-D-Man-(1->3)-[alpha-D-Man-(1->2)-alpha-D-Man-(1->3)-[alpha-D-Man-(1->2)-alpha-D-Man-(1->6)]-alpha-D-Man-(1->6)]-beta-D-Man-(1->4)-beta-D-GlcNAc-(1->4)-beta-D-GlcNAc)-L-asparaginyl-[protein] + H2O = N(4)-(alpha-D-Glc-(1->3)-alpha-D-Man-(1->2)-alpha-D-Man-(1->2)-alpha-D-Man-(1->3)-[alpha-D-Man-(1->2)-alpha-D-Man-(1->3)-[alpha-D-Man-(1->2)-alpha-D-Man-(1->6)]-alpha-D-Man-(1->6)]-beta-D-Man-(1->4)-beta-D-GlcNAc-(1->4)-beta-D-GlcNAc)-L-asparaginyl-[protein] + beta-D-glucose [RHEA:55996] PMID:10929008
  Regulation: Inhibited by deoxynojirimycin.
  Location: Endoplasmic reticulum. Golgi apparatus. Melanosome
  Function: Catalytic subunit of glucosidase II that cleaves sequentially the 2 innermost alpha-1,3-linked glucose residues from the Glc(2)Man(9)GlcNAc(2) oligosaccharide precursor of immature glycoproteins (PubMed:10929008). Required for PKD1/Polycystin-1 and PKD2/Polycystin-2 maturation and localization to the cell surface and cilia (PubMed:27259053).
  Evidence for the pathway: experimental (PMID:10929008)
Member: Glucosidase 2 subunit beta, gene PRKCSH, UniProt P14314
  Location: Endoplasmic reticulum
  Function: Regulatory subunit of glucosidase II that cleaves sequentially the 2 innermost alpha-1,3-linked glucose residues from the Glc(2)Man(9)GlcNAc(2) oligosaccharide precursor of immature glycoproteins (PubMed:10929008). Required for efficient PKD1/Polycystin-1 biogenesis and trafficking to the plasma membrane of the primary cilia (By similarity).
  Evidence for the pathway: experimental (PMID:10929008)
